3,4-Dehydrolycopene (cpd14598) in ModelSEED biochemistry

formula C40H54, charge 0, mass 534.0; SMILES CC(C)=C/C=C/C(C)=C/C=C/C(C)=C/C=C/C(C)=C/C=C/C=C(C)/C=C/C=C(C)/C=C/C=C(\C)CCC=C(C)C; InChIKey OCMSUPSDVXKDFY-FQMRBFJQSA-N

Synonyms: (3E)-3,4-didehydro-psi,psi-carotene; (4E,6E,8E,10E,12E,14E,16E,18E,20E,22E,24E,26E)-2,6,10,14,19,23,27,31-octamethyldotriaconta-2,4,6,8,10,12,14,16,18,20,22,24,26,30-tetradecaene; (all-E)-3,4-didehydrolycopene; 3,4-Didehydrolycopene; 3,4-didehydrolycopene; all-trans-3,4-didehydrolycopene; all-trans-3,4-Didehydrolycopene

KEGG C15867; MetaCyc CPD-12932; ChEBI 62474

Formed in:
- O2 + Lycopene + AH2 <=> H2O + A + 3,4-Dehydrolycopene (rxn15683, EC 1.3.99.30)
- 15-cis-Phytoene + 5 A <=> 5 AH2 + 3,4-Dehydrolycopene (rxn16549, EC 1.3.99.30)
- Lycopene + Acceptor <=> 3,4-Dehydrolycopene + Donor-H2 (rxn22283)
- 15-cis-Phytoene + 5 Acceptor <=> 3,4-Dehydrolycopene + 5 Donor-H2 (rxn22879, EC 1.3.99.30)
- 15-cis-Phytoene + 5 Sulfur-Acceptors <=> 10 H+ + 3,4-Dehydrolycopene + 5 Donor-H2 (rxn49983)
- Lycopene + Sulfur-Acceptors <=> 2 H+ + 3,4-Dehydrolycopene + Donor-H2 (rxn49984)
Consumed in:
- H2 + 3,4-Dehydrolycopene => Lycopene (rxn07349, EC 1.14.99.-)
- 3,4-Dehydrolycopene => Torulene (rxn22285, EC 2.5.1.32)
- 3,4-Dehydrolycopene => apo-4'-lycopenal (rxn22301)